Complement activation in IgA nephropathy
Complement activation in IgA nephropathy. Nicholas R. Medjeral-Thomas, et al. Semin Immunopathol. 2021;43(5):679-690. PMC8551128, F1

Complement system. The complement system is activated through the classical, lectin or alternative pathway. The classical and lectin pathways are initiated by the recognition of non-host or damaged cell surfaces. The alternative pathway is constitutively and spontaneously activated by the hydrolysis of the C3 to expose the thioester domain and form C3(H2O). After factor B (FB) has been activated to Bb by factor D (FD), Bb interacts with C3(H2O) to form a C3 convertase (C3(H2O)Bb). C3 convertases cleave C3 into the anaphylatoxin C3a and C3b. Through activation of C4 and C2 by the C1 complex or lectin pathway PRM-MASP complex, the classical and lectin pathways form the C3 convertase C4b2a. C3b deposited on surfaces can form additional C3 convertases, C3bBb, after binding activated FB, and this drives the C3 amplification loop. Binding of additional C3b molecules to existing C3 convertases leads to the formation of C5 convertases (C4b2aC3b, C3bBbC3b) that cleave C5 into C5a, a potent anaphylatoxin, and C5b. C5b binds to C6, C7, C8 and C9 and forms the membrane attack complex (C5b9), which causes target cell damage. Complement activation is tightly controlled by fluid-phase and membrane-bound regulators. Factor H (FH) is the major negative regulator of the alternative pathway and controls C3 activation. Other soluble regulatory proteins include C1-INH, C4-BP and factor I (FI). Nearly all cells express membrane-bound regulators including DAF (CD55), MCP (CD46, not present on erythrocytes), CR1 (CD35) and CD59. Properdin (P) stabilises the AP C3 convertase and is a positive regulator of the complement system. The factor H–related proteins 1 (FHR1) and 5 (FHR5) may impair complement activation by competing for C3b binding with FH

Automatic matches of the figure's words to Homo sapiens gene names (unchecked): CLK1, MASP2, MASP1, C2, C1R, C1S, C5, CD59, C6, FH
Automatic matches of the figure's words to Mus musculus gene names (unchecked): Masp2, Masp1, C2, C4bp, C3, H20, fd, C6, fh
